Reactions and enzymes of one metabolic pathway
- lipoate-protein ligase (EC 6.3.1.20) [Saccharomyces cerevisiae S288C AIM22; Escherichia coli K-12 lplA; Bacillus subtilis subsp. subtilis str. 168 lplJ]: [lipoyl-carrier protein]-L-lysine + octanoate + ATP = [lipoyl-carrier protein] N6-octanoyl-L-lysine + AMP + diphosphate + H+
   note: natural substrates, protein
   ids: MetaCyc RXN0-5098
- lipoyl synthase (EC 2.8.1.8) [Homo sapiens LIAS; Mus musculus Lias; Saccharomyces cerevisiae S288C LIP5; Escherichia coli K-12 lipA; Arabidopsis thaliana LIP1, LIP1P; Bacillus subtilis subsp. subtilis str. 168 lipA]: S-adenosyl-L-methionine + [lipoyl-carrier protein] N6-octanoyl-L-lysine + [Fe-S] cluster scaffold protein carrying a [4Fe-4S]+2 cluster + H+ + reduced ferredoxin [iron-sulfur] cluster = [lipoyl-carrier protein]-N6-[(R)-dihydrolipoyl]-L-lysine + 5'-deoxyadenosine + L-methionine + [Fe-S] cluster scaffold protein + S2- + Fe2+ + oxidized ferredoxin [iron-sulfur] cluster
   note: natural substrates, generic, protein
   ids: MetaCyc RXN0-949
Gene names in square brackets are Swiss-Prot proteins with that EC number.

Pathway: lipoate biosynthesis and incorporation II (MetaCyc pathway; reactions matched in BKMS-react)